Organism: Homo sapiens
General function: Involved in calcium ion binding
Domains: Annexin (PF00191)

## Associated metabolites
Calcium

## Gene Ontology
Function: calcium-dependent phospholipid binding; ion binding; phospholipid binding; lipid binding; calcium ion binding; binding; metal ion binding; cation binding

## References
PMID 15489334, PMID 15164054

Protein: Annexin A8-like protein 2 (gene ANXA8L2, UniProt Q5VT79, HMDBP07468, locus 10q11.22)